Complex: COG5-COG6-COG7 subcomplex
Species: Homo sapiens
Database: CORUM
Description: For defining the complex composition the authors combined in vitro co-translation assay with co-immunoprecipitation.
Functions: retrograde transport, vesicle recycling within Golgi; Golgi organization; protein transport
Cell line: in vitro
Purification: anti tag coimmunoprecipitation
Reference: PMID 16020545

Subunits (3):
- COG5 (component of oligomeric golgi complex 5): Conserved oligomeric Golgi complex subunit 5
- COG6 (component of oligomeric golgi complex 6): Conserved oligomeric Golgi complex subunit 6
- COG7 (component of oligomeric golgi complex 7): Conserved oligomeric Golgi complex subunit 7
